A KEGG ortholog group

Functional classification
* KEGG Orthology (KO) > Brite Hierarchies > Protein families: genetic information processing > Translation factors
* KEGG Orthology (KO) > Brite Hierarchies > Protein families: genetic information processing > Mitochondrial biogenesis
* Translation factors > Eukaryotic type > Release factors
* Mitochondrial biogenesis > Mitochondrial DNA transcription, translation, and replication factors > Mitochondrial transcription and translation factors > Mitochondrial translation factors

The ortholog described above: mitochondrial transcription termination factor family protein
KEGG ortholog K15031
Symbol: MTERF

Genes in model organisms
* Homo sapiens (human): MTERF4, MTERF3, MTERF1, MTERF2
* Mus musculus (house mouse): Mterf1b, Mterf1a, Mterf3, Mterf4, Mterf2
* Drosophila melanogaster (fruit fly): CG15390, mTTF, mTerf3, mTerf5
* Caenorhabditis elegans (nematode): C50F4.12, mter-4
* Arabidopsis thaliana (thale cress): AT1G21150, AT1G56380, AT1G61960, AT1G61970, AT1G61980, AT1G61990, AT1G62010, AT1G62085, AT1G62110, AT1G62120, AT1G62150, AT1G62490, AT1G78930, AT1G79220, EMB93, EMB2219, AT2G34620, EMB3114, AT2G44020, AT3G18870, AT3G46950, BSM, MDA1, pde191, AT5G07900, AT5G23930, AT5G55580, AT5G64950
* Rattus norvegicus (rat): Mterf3, Mterf4, Mterf2, Mterf1
* Danio rerio (zebrafish): mterf4, mterf1, mterf3, mterf2
* Oryza sativa japonica (Japanese rice): 107277322, 136351079, 136351159, 4329761, 4330735, 4330736, 4330939, 4332887, 4334343, 4337151, 4338741, 4338742, OsJ_18494, 4338789, 4340536, 4340539, 4340540, 4340542, 4340543, 4342349, 4343048, 4343734, 4346032, 4350026, 4350029, 4350189, 9266609, 9267605

References
* Yakubovskaya E et al. Helix unwinding and base flipping enable human MTERF1 to terminate mitochondrial transcription. Cell 141:982-93 (2010) doi:10.1016/j.cell.2010.05.018
* Pellegrini M et al. MTERF2 is a nucleoid component in mammalian mitochondria. Biochim Biophys Acta 1787:296-302 (2009) doi:10.1016/j.bbabio.2009.01.018
* Park CB et al. MTERF3 is a negative regulator of mammalian mtDNA transcription. Cell 130:273-85 (2007) doi:10.1016/j.cell.2007.05.046
* Camara Y et al. MTERF4 regulates translation by targeting the methyltransferase NSUN4 to the mammalian mitochondrial ribosome. Cell Metab 13:527-39 (2011) doi:10.1016/j.cmet.2011.04.002
